Ecdysone (cpd00369) in ModelSEED biochemistry

formula C27H44O6, charge 0, mass 464.0; SMILES C[C@H]([C@H](O)CCC(C)(C)O)[C@H]1CC[C@@]2(O)C3=CC(=O)[C@@H]4C[C@@H](O)[C@@H](O)C[C@]4(C)[C@H]3CC[C@]12C; InChIKey UPEZCKBFRMILAV-JMZLNJERSA-N

Synonyms: (22R)-2beta,3beta,14,22,25-pentahydroxy-5beta-cholest-7-en-6-one; (22R)-2beta,3beta,14alpha,22,25-pentahydroxy-5beta-cholest-7-en-6-one; (2beta,3beta,5beta,22R)-2,3,14,22,25-pentahydroxycholest-7-en-6-one; molting hormone

KEGG C00477; MetaCyc ECDYSONE; ChEBI 16688

Formed in:
- 2-Deoxyecdysone => Ecdysone (rxn11521)
- NADH + H+ + 3-Dehydroecdysone <=> NAD + Ecdysone (rxn11527, EC 1.1.1.-)
- H2O + ecdysone 22-phosphate => Phosphate + Ecdysone (rxn44310)
- O2 + 2 H+ + 2-Deoxyecdysone + 2 Reduced-adrenal-ferredoxins <=> H2O + Ecdysone + 2 Oxidized-adrenal-ferredoxins (rxn48064)
Consumed in:
- O2 + Ecdysone => H2O2 + 3-Dehydroecdysone (rxn01707, EC 1.1.3.16)
- Palmitoyl-CoA + Ecdysone <=> CoA + Ecdysone palmitate (rxn01708, EC 2.3.1.139)
- O2 + Ecdysone + AH2 <=> H2O + 20-Hydroxyecdysone + A (rxn06161, EC 1.14.99.22)
- Ecdysone => 26-Hydroxyecdysone (rxn11528, EC 1.-.-.-)
- O2 + Ecdysone + Donor-H2 <=> H2O + 20-Hydroxyecdysone + Acceptor (rxn19647, EC 1.14.99.22)
- O2 + 2 H+ + Ecdysone + 2 Reduced-adrenal-ferredoxins <=> H2O + 20-Hydroxyecdysone + 2 Oxidized-adrenal-ferredoxins (rxn41102, EC 1.14.99.22)
- ATP + Ecdysone <=> ADP + H+ + ecdysone 22-phosphate (rxn41465)
- O2 + Ecdysone + Reduced flavin <=> H2O + H+ + 20-Hydroxyecdysone + Flavin (rxn41669)
- O2 + 2 H+ + Ecdysone + Donor-H2 <=> H2O + 20-Hydroxyecdysone + Sulfur-Acceptors (rxn48874)